MNXR154992: Transport of 11, 12-EET, Diffusion

Reaction: (11S,12R)-epoxy-(5Z,8Z,14Z)-eicosatrienoate (MNXM163015) [side 1] = (11S,12R)-epoxy-(5Z,8Z,14Z)-eicosatrienoate (MNXM163015) [side 2]
Mass and charge balanced. Transport between compartments.

The same reaction in each source database:
- BiGG C14770UPKt (Transport of 11, 12-EET, Diffusion): 11,12-EET [cytosol] = 11,12-EET [extracellular]
- BiGG EX_C14770_e (Exchange of 11, 12-EET): 11,12-EET [model boundary] = 11,12-EET [extracellular]
- VMH C14770UPKt: 11,12-EET [extracellular] => 11,12-EET [cytosol]
